Curated chemical-gene interactions, Comparative Toxicogenomics Database
Organism: Homo sapiens

The compound results in decreased activity of protein:
- CYP1A1 (PMID 14633740)
- CYP3A4 (PMID 15266218)
- TOP2A (PMID 11597574)

The compound results in increased expression of:
- ABCB1, CYP3A4 (PMID 16005588)

The compound results in increased expression of protein:
- ABCC1 (PMID 24994473)

The compound binds to protein:
- ALB (PMID 15461448)

The compound results in decreased expression of mRNA:
- CYP3A4 (PMID 15266218)

Interactions in context:
- the compound inhibits the reaction [ABCB1 protein results in increased secretion of Ritonavir] (PMID 15266218)
- the compound inhibits the reaction [CYP1A1 protein affects the metabolism of benzo(a)pyrene 7,8-dihydrodiol] (PMID 14633740)
- the compound binds to and results in decreased activity of GSTA1 protein (PMID 15461448)
- the compound binds to and results in decreased activity of GSTP1 protein (PMID 15461448)

Effects on cell and tissue processes:
- Diazepam affects the reaction [the compound results in increased apoptotic process], in Neuroglia, Cell Line, Tumor (PMID 16059654)
- Diazepam promotes the reaction [the compound results in increased apoptotic process], in Neuroglia, Tumor Cells, Cultured (PMID 16059654)
- the compound analog results in increased apoptotic process, in Esophagus, Tumor Cells, Cultured (PMID 12673490)
- the compound analog results in increased apoptotic process, in Esophagus, Cell Line, Tumor (PMID 12673490)
- the compound results in increased apoptotic process, in Neuroglia, Cell Line, Tumor (PMID 16059654, 9329022)
- the compound results in increased apoptotic process, in Neuroglia, Tumor Cells, Cultured (PMID 16059654)
- the compound inhibits the reaction [Cisplatin results in decreased cell population proliferation], in Ovary, Cell Line, Tumor (PMID 24994473)
- the compound promotes the reaction [Mitoxantrone results in decreased cell population proliferation], in HL-60 Cells (PMID 24994473)
- the compound inhibits the reaction [Cisplatin results in decreased metabolic process], in Ovary, Cell Line, Tumor (PMID 24994473)
- the compound inhibits the reaction [Mitoxantrone results in decreased metabolic process], in HL-60 Cells (PMID 24994473)
- the compound results in increased metabolic process, in Ovary, Cell Line, Tumor (PMID 24994473)
- the compound results in increased metabolic process, in HL-60 Cells (PMID 24994473)
- the compound results in increased negative regulation of cell population proliferation, in Hep G2 Cells (PMID 29933105)
- ABCG2 protein inhibits the reaction [the compound inhibits the reaction [Mitoxantrone affects regulation of mitochondrial membrane potential]], in HL-60 Cells (PMID 24994473)
- the compound inhibits the reaction [Cisplatin affects regulation of mitochondrial membrane potential], in Ovary, Cell Line, Tumor (PMID 24994473)
- the compound inhibits the reaction [Mitoxantrone affects regulation of mitochondrial membrane potential], in HL-60 Cells (PMID 24994473)

Compound: hypericin (MeSH C004965)
